# cleavage and polyadenylation specificity factor subunit 3
KEGG ortholog K14403
Symbol: CPSF3, YSH1
EC: 3.1.27.-

Pathways:
mRNA surveillance pathway (map03015)

Diseases:
Neurodevelopmental disorder with microcephaly (H02461)

Functional classification:
KEGG Orthology (KO) > Brite Hierarchies > Protein families: genetic information processing > Transcription machinery
KEGG Orthology (KO) > Brite Hierarchies > Protein families: genetic information processing > Messenger RNA biogenesis
Transcription machinery > Eukaryotic type > RNA polymerase II system > Other transcription-related factors > Transcription termination factor
Messenger RNA biogenesis > Eukaryotic type > mRNA processing factors > 3' end processing > Cleavage and polyadenylation specificity factor (CPSF) complex
Messenger RNA biogenesis > Eukaryotic type > mRNA processing factors > 3' end processing > U7-dependent histone pre-mRNA processing factors

Genes in model organisms:
Homo sapiens (human): CPSF3
Mus musculus (house mouse): Cpsf3
Drosophila melanogaster (fruit fly): Cpsf73
Caenorhabditis elegans (nematode): cpsf-3
Saccharomyces cerevisiae (budding yeast): YSH1, SYC1
Arabidopsis thaliana (thale cress): CPSF73-I
Rattus norvegicus (rat): Cpsf3
Danio rerio (zebrafish): cpsf3
Schizosaccharomyces pombe (fission yeast): ysh1
Oryza sativa japonica (Japanese rice): 4334816

References:
Zhelkovsky A et al. The role of the Brr5/Ysh1 C-terminal domain and its homolog Syc1 in mRNA 3'-end processing in Saccharomyces cerevisiae. RNA 12:435-45 (2006) doi:10.1261/rna.2267606
Kaufmann I et al. Human Fip1 is a subunit of CPSF that binds to U-rich RNA elements and stimulates poly(A) polymerase. EMBO J 23:616-26 (2004) doi:10.1038/sj.emboj.7600070
